L-isoleucine biosynthesis in Shewanella piezotolerans (strain WP3 / JCM 13877)

Class: Amino-acid biosynthesis

Sub-pathway: L-isoleucine from 2-oxobutanoate
Step 3 of 4: Dihydroxy-acid dehydratase, gene ilvD (swp_0362), UniProt B8CHS0, EC 4.2.1.9
  (2R)-2,3-dihydroxy-3-methylbutanoate => 3-methyl-2-oxobutanoate + H2O [RHEA:24809]
  (2R,3R)-2,3-dihydroxy-3-methylpentanoate => (S)-3-methyl-2-oxopentanoate + H2O [RHEA:27694]
  Cofactors: [2Fe-2S] cluster, Mg(2+)
  Evidence for the pathway: by sequence model
